[(2R)-3-(aminooxy)-propan-2-yl]-amino-PLP (cpd47898) in ModelSEED biochemistry

formula C11H13N3O8P, charge -3, mass 346.213; SMILES Cc1ncc(COP(=O)([O-])[O-])c(/C=N/[C@H](CON)C(=O)[O-])c1O; InChIKey RAKPOQOVEUEEMR-SZXKMDQZSA-K

MetaCyc CPD-24782

Formed in:
- [(2R)-2-aminopropan-3-yl]-amino-PLP => H+ + [(2R)-3-(aminooxy)-propan-2-yl]-amino-PLP (rxn58498)
- H2O + PLP-D-cycloserine isoxazolidinone => [(2R)-3-(aminooxy)-propan-2-yl]-amino-PLP (rxn60651)